Signaling pathway of anti-PD-1 and EZH2 degradation that induces apoptosis in Burkitt’s lymphoma
Dual targeting of EZH2 and PD-L1 in Burkitt’s lymphoma enhances immune activation and induces apoptotic pathway. Yurim Jeong, et al. Front Immunol. 2025;16(NA). PMC12040923, F6

The signaling pathway of anti-PD-1 and EZH2 degradation that induces apoptosis in Burkitt’s lymphoma. EZH2 degrader suppresses the expression of c-MYC, a key oncogene in Burkitt’s lymphoma. Also, this degradation promotes the transcriptional regulation of PD-L1 through NF-kB and IRF-1, which regulate PD-L1 expression on the tumor cell surface. The anti-PD-1 inhibits the PD-1/PD-L1 immune checkpoint pathway, effectively preventing the PD-L1 expressed on tumor cells from binding to PD-1 on the CD8+ T cell. This inhibition restores T cell activation, thereby enabling the release of cytotoxic molecules, such as IFN-γ and granzyme B. The increased level of granzyme B and EZH2 degradation activates apoptotic pathways, particularly by promoting the activation of caspase-3. Cleavage of caspase-3 and PARP signifies the induction of apoptosis. The combination of anti-PD-1 and EZH2 degradation amplifies the immune response while directly targeting apoptotic pathways, effectively inducing apoptosis in Burkitt’s lymphoma

Text mining of the figure suggests these Homo sapiens genes: CD8A, CD8B, PDCD1, RPL17, TRBV20OR9-2, TRA, TRB, TRD, TRG, CD274, MYC, IRF1, NFKB1, EZH2, PARP1, COL11A2, PARP2, PARP3, PARP4, PARP6, PARP8, PARP9, PARP10, PARP11, PARP12, PARP14, PARP15, PARP16, TNKS, TNKS2, TIPARP
